A compound

Properties
* Formula: C19H36N4O10
* Exact mass: 480.2431
* Mol weight: 480.51

Reactions
* Gentamicin X2 + FAD <=> this compound + FADH2 (R11295)
* this compound + L-Glutamate <=> Antibiotic JI-20A + 2-Oxoglutarate (R11297, EC 2.6.1.-)

Pathways
* Neomycin, kanamycin and gentamicin biosynthesis (map00524)
* Biosynthesis of secondary metabolites (map01110)

Name of this compound: 6'-Oxogentamicin X2
KEGG compound C21267

Cross-references
* PubChem: 315661366
